MNXR194854: aryl-sulfate sulfotransferase

Reaction: phenyl sulfate (MNXM2415) + 4-methylumbelliferone (MNXM3866) = phenol (MNXM320) + 4-methylumbelliferone sulfate (MNXM37645)
Mass and charge balanced.
Compounds:
- phenyl sulfate (MNXM2415; chebi:85289), C6H5O4S, charge -1, SMILES O=S(=O)([O-])OC1=CC=CC=C1
- 4-methylumbelliferone (MNXM3866; chebi:17224), C10H8O3, charge 0, SMILES CC1=CC(=O)OC2=C1C=CC(O)=C2
- phenol (MNXM320; chebi:15882), C6H6O, charge 0, SMILES OC1=CC=CC=C1
- 4-methylumbelliferone sulfate (MNXM37645; chebi:144581), C10H7O6S, charge -1, SMILES CC1=CC(=O)OC2=CC(OS(=O)(=O)[O-])=CC=C12
EC numbers: 2.8.2.22 (aryl-sulfate sulfotransferase)

The same reaction in each source database:
- Rhea 79263: 4-methylumbelliferone sulfate + phenol = phenyl sulfate + 4-methylumbelliferone
- SABIO-RK 15409: Phenol + 4-Methylumbelliferone sulfate = Phenol sulfate + 4-Methylumbelliferone
